Organism: Pseudomonas aeruginosa PAO1
General function: cofactor biosynthetic process, pyrroloquinoline quinone biosynthetic process, proteolysis
Specific function: metalloendopeptidase activity, zinc ion binding, catalytic activity, metal ion binding, metallopeptidase activity

Protein: pyrroloquinoline quinone biosynthesis protein F coenzyme PQQ synthesis protein F (pqqF, PA1973)